Organism: Homo sapiens
Source: UbiBrowser, known E3 ligase substrates

Substrates (9):
- MRE11 (MRE11 double strand break repair nuclease): PMID 36563124
- FLT3 (fms related receptor tyrosine kinase 3): PMID 22199232
- AICDA (activation induced cytidine deaminase): PMID 23277564
- PTEN (phosphatase and tensin homolog): PMID 33664240
- MET (MET proto-oncogene, receptor tyrosine kinase): PMID 22199232
- CXCR4 (C-X-C motif chemokine receptor 4): PMID 22199232
- CDKN1A (cyclin dependent kinase inhibitor 1A): PMID 23026136
- EGFR (epidermal growth factor receptor): PMID 23418353
- TP53 (tumor protein p53): PMID 33149608

E3 family: RING
E3 ubiquitin ligase: RNF126 (ring finger protein 126)
